Heme O biosynthesis in Pseudomonas fluorescens (strain ATCC BAA-477 / NRRL B-23932 / Pf-5)

Class: Porphyrin-containing compound metabolism

Sub-pathway: heme O from protoheme
Step 1 of 1: Protoheme IX farnesyltransferase 1, gene cyoE1 (PFL_0069), UniProt Q4KKL2, EC 2.5.1.141
  heme b + (2E,6E)-farnesyl diphosphate + H2O = Fe(II)-heme o + diphosphate [RHEA:28070]
  Location: Cell inner membrane; Multi-pass membrane protein
  Evidence for the pathway: by sequence model
Step 1 of 1: Protoheme IX farnesyltransferase 2, gene cyoE2 (PFL_5033), UniProt Q4K6M1, EC 2.5.1.141
  heme b + (2E,6E)-farnesyl diphosphate + H2O = Fe(II)-heme o + diphosphate [RHEA:28070]
  Location: Cell inner membrane; Multi-pass membrane protein
  Evidence for the pathway: by sequence model
